Pathway figure: B2-adrenergic signal transduction plays a detrimental role in subchondral bone loss of temporomandibular joint in osteoarthritis
Paper: β2-adrenergic signal transduction plays a detrimental role in subchondral bone loss of temporomandibular joint in osteoarthritis. Kai Jiao, et al. Sci Rep. 2015;5:12593. PMC4518212, Figure 8

Caption: In condylar subchondral bone, increased sprouting of sympathetic nerve fibers and norepinephrine (NE) level, and increased expression of Adrb2 by MSCs occurs in response to abnormal mechanical loading. The accumulated high concentration of NE, via PAK pathway, promotes the MSCs to secret increased amount of RANKL, which stimulate the formation mature osteoclast and subsequent subchondral bone loss for TMJOA progression. In addition, activation of Adrb signal in osteoblast (Ob) or osteoclast (Oc) might also play a role in the subchondral bone loss of TMJOA.
